Biotransformation rule bt0282: 3-Methyl-5-hydroxy-6-(3-carboxy-3-oxopropenyl)-1H-2-pyridon derivative -> 2,5,6-Trihydroxy-3-methylpyridine derivative (EAWAG-BBD)

Aerobic Likelihood: Neutral
EAWAG-BBD Reaction(s):
- 3-Methyl-5-hydroxy-6-(3-carboxy-3-oxopropenyl)-1H-2-pyridon (CC1=CC(O)=C(NC1=O)\C=C\C(=O)C([O-])=O) + H2O => 2,5,6-Trihydroxy-3-methylpyridine (Cc1cc(O)c(O)nc1O) + 2-Oxobut-3-enanoate ([O-]C(=O)C(=O)C=C); catalysed by 3-methyl-5-hydroxy-6-(3-carboxy-3-oxopropenyl)-1H-2-pyridon hydratase-adolase (EC 4.2.1.-); reference: Schach S, Schwarz G, Fetzner S, Lingens F. Biol Chem Hoppe Seyler (1993) 374(3): 175-81.
Enzymes whose known reactions match this rule in silico (enviLink): 3-methyl-5-hydroxy-6-(3-carboxy-3-oxopropenyl)-1H-2-pyridon hydratase-adolase (EC 4.2.1.-).